2-oxo-3-(phosphooxy)propyl 3-oxodecanoate (cpd32296) in ModelSEED biochemistry

formula C13H21O8P, charge -2, mass 336.278; SMILES CCCCCCCC(=O)CC(=O)OCC(=O)COP(=O)([O-])[O-]; InChIKey XRLFLVOHUHGDII-UHFFFAOYSA-L

MetaCyc CPD1UA-58

Formed in:
- Glycerone-phosphate + 3-oxodecanoyl-acp <=> ACP + 2-oxo-3-(phosphooxy)propyl 3-oxodecanoate (rxn41091, EC 2.3.1.ch)
Consumed in:
- 2-oxo-3-(phosphooxy)propyl 3-oxodecanoate => H2O + (4-octanoyl-5-oxo-2H-furan-3-yl)methyl phosphate (rxn43468)